Organism: Saccharomyces cerevisiae S288C
Assembly: Heteroheptamer

Components:
GID7 (GID complex subunit 7, UniProt P25569), 1 copy
GID8 (GID complex subunit 8, UniProt P40208), 1 copy
FYV10 (GID complex subunit 9, UniProt P40492), 1 copy
VID28 (GID complex subunit 5, UniProt P40547), 1 copy
VID30 (GID complex subunit 1, UniProt P53076), 1 copy
GID10 (GID complex substrate-recognition subunit 10, UniProt P53242), 1 copy
RMD5 (E3 ubiquitin-protein ligase RMD5, UniProt Q12508), 1 copy

EC: 2.3.2.27
PDB structures: 7nsb, 7ns4
EMDB maps: EMD-12563, EMD-12560
Evidence: biological system reconstruction evidence based on paralogy evidence used in manual assertion (ECO:0005546)
References: PMID 31337681, PMID 31708416, PMID 33905682, PMID 22645139, PMID 12686616, PMID 22044534

Complex: GID E3 ubiquitin ligase complex, GID10 variant
Complex Portal accession: CPX-7884

E3 ubiquitin ligase complex that triggers polyubiquitylation and subsequent proteasomal degradation of selected substrates. The complex functions as a specific N-recognin of the Pro/N-degron pathway, binding substrates with N-terminal proline residues.

Properties: A scaffold formed by VID30, VID28, and GID8, the RMD5/GID9 RING heterodimer and GID7, which has the ability to stimulate oligomeric complex formation, together form a dormant inactive GID core complex (the anticipatory GID-Ant complex). Expression of the substrate receptor YGR066C/GID10 Is induced by osmotic stress or starvation and it joins the complex where it binds N-terminal proline recognition motifs present in its substrates. GID10 and its substrates are polyubiquitinated and degraded, which resets the GID complex back to its anticipatory state.

Gene Ontology: ubiquitin binding (GO:0043130); GID complex (GO:0034657); proteasome-mediated ubiquitin-dependent protein catabolic process (GO:0043161); ubiquitin protein ligase activity (GO:0061630)